Regulon: CitB regulon
Organism: Corynebacterium efficiens YS-314
Source: RegPrecise 3
Regulator type: Transcription factor
Regulation mode: activator
Size: 3 genes in 2 operons
Method: comparative genomics reconstruction; positions are relative to the first gene's start codon
Biological process: Citrate utilization
Effector: Citrate
Regulator family: CitB
Regulator locus tag: CE2904
Regulog: CitB - Corynebacteriaceae

Regulated operons:
- citH. Site: GAACTAAATGCACTTAATTC at -35 (score 6). Genes: citH (CE2906): Citrate transporter.
- citA-citB. Site: GAATTAAGTGCATTTAGTTC at -81 (score 5.8). Genes: citA (CE2905): Citrate transport regulation two-component system histidine kinase; citB (CE2904): Citrate transport regulation two-component system response regulator, LuxR family.
